# CAMK1G
Organism: Homo sapiens
Modification: phosphorylation
Protein name: Calcium/calmodulin-dependent protein kinase type 1G

Substrates and sites (the sources may list a subunit or partner of the modifying enzyme):
- ACACA: Ser25 [KEA; PMID 15302935, 17081983, 2900140]; Ser62 [KEA; PMID 15302935, 17081983, 2900140]
- CAMK1: Thr177 [KEA; PMID 7641687, 8253780, 9822657]
- EIF4G3: Ser1156 [PhosphoSite, SIGNOR; PMID 22514323]
- EP300: Ser89 [KEA; PMID 11020388, 12379484, 12590608, 15006641]